2 reactions in ModelSEED biochemistry, ordered through shared intermediates.

1. rxn02112 | (R,R)-Butane-2,3-diol:NAD+ oxidoreductase | NAD + BDOH <=> NADH + H+ + ACTN | EC 1.1.1.4; dG'0 2.3 +/- 0.9 kcal/mol (openTECR)
2. rxn39373 | (R,R)-Butane-2,3-diol:NAD+ oxidoreductase | NAD + BDOH <=> NADH + H+ + (R)-Acetoin | EC 1.1.1.4; dG'0 2.3 +/- 0.9 kcal/mol (openTECR)

These steps belong to the MetaCyc pathway (R,R)-butanediol degradation.
Classes: 2,3-Butanediol Degradation; Butanediol Biosynthesis; Alcohol Degradation; Fermentation to Alcohols; ; Generation of Precursor Metabolite and Energy; Degradation/Utilization/Assimilation
Contained in: superpathway of (R,R)-butanediol biosynthesis; superpathway of 2,3-butanediol biosynthesis